# Clothiapine (USAN)
KEGG drug D01597
Also called: Clotiapine (JAN/INN); Entumin (TN)

## Properties
- Formula: C18H18ClN3S
- Exact mass: 343.0910
- Mol weight: 343.87

## Efficacy
- Antipsychotic

## Classification
- Anatomical Therapeutic Chemical (ATC) classification > N NERVOUS SYSTEM > N05 PSYCHOLEPTICS > N05A ANTIPSYCHOTICS > N05AH Diazepines, oxazepines, thiazepines and oxepines > N05AH06 Clotiapine

## Comment
- ATC code: N05AH06

## Cross-references
- CAS: 2058-52-8
- PubChem: 7848660
- ChEBI: 31424
- LigandBox: D01597
- NIKKAJI: J3.697H
